Decreased, Progesterone levels
Key event 1693, AOP-Wiki

Level of organisation: Tissue
Upstream events: Reduction, Progesterone synthesis
Downstream events: Reduction, progesterone uptake, decresed maturation
Taxa (evidence): Vertebrates (high)
Life stages: All life stages (high)
Sex: Mixed (high)

Part of:
- Luteinizing hormone receptor antagonism leading to reproductive dysfunction (AOP 309, as key event)

How it works:
Steroidogenesis starts with transport of cholesterol into the mitochondria. Cholesterol is converted to pregnenolone which can subsequently be converted to progesterone. The enzymatic step between pregnenolone and progesterone is catalysed by the 3-beta-hydroxysteroid dehydrogenase (3-beta-HSD enzyme). Progesterone can then either be converted into deoxycorticosterone to synthesize mineralocorticoids, or into its metabolite 17α-hydroxyprogesterone which may be converted into glucocorticoids or into androgens and subsequently, depending on circumstances, into estrogens (Bremer & Miller, 2014; S et al., 2021; WL, 2017).
Other than being a precursor to several other downstream hormones, progesterone fulfills its role through the binding to its receptor, PGR. Mammalian progesterone receptors, which are nuclear receptors, are found in two main isoforms, PRA and PRB. Membrane bound progesterone receptors are also present in mammals (Brinton et al., 2008).
Progesterone signalling is known to be critical for maintenance of pregnancy, and its correct signalling is needed to prevent certain diseases linked to the uterus such as endometriosis or endometrial cancer (Wetendorf & DeMayo, 2014). Like many steroid hormones, progesterone can be found bound or free. During the menstrual cycle for example, the majority of progesterone is bound to albumin (Westphal, 1986).
All these processes affect progesterone levels. Progesterone decrease can be due to disruption of upstream and downstream enzyme activity, but may also be affected by precursor levels. Progesterone decrease can therefore impact fertility, brain function and overall health.

How it is measured or detected:
There is no validated OECD test guideline for progesterone measurements.
The cells used for validated H295R steroidogenesis assay (OECD TG456) (NCI-H295R) can be used to measure effects on progesterone levels, though not validated for this purpose (Haggard et al., 2018; Karmaus et al., 2016). Other cell lines are also capable of producing progesterone and can hence be used to test the effect of chemicals on progesterone levels. These cell lines include for instance the mouse Leydig tumor cell line MA-10 or ovarian granulosa cell lines (ASCOLI, 1981; Havelock et al., 2004).
Progesterone can be detected by using high throughput LC-MS/MS (Andersson et al., 2018; Evangelista et al., 2024; Stanislaus et al., 2012). Classically, progesterone has been detected using immunoassays such as ELISA or RIA. Considerations for steroid hormone measurements have been extensively discussed and analysed (Andersson et al., 2018; Stanislaus et al., 2012).

Taxonomic applicability:
Taxonomic applicability.
Progesterone is conserved throughout vertebrates. Its role is highly conserved in mammals (Batth et al., 2020; Miller & Auchus, 2011).
Life stage applicability
Progesterone is expressed throughout all life stages from development to adulthood (Taraborrelli, 2015).
Sex applicability
Progesterone expression is important in both females and males. Progesterone is largely synthesized in the ovary, by the corpus luteum after ovulation and in the placenta during pregnancy. It is essential for brain function and female fertility. Progesterone is also synthesized in the adrenal cortex, adipose tissue, and Leydig cells (Taraborrelli, 2015).

References:
Andersson, N., Arena, M., Auteri, D., Barmaz, S., Grignard, E., Kienzler, A., Lepper, P., Lostia, A. M., Munn, S., Parra Morte, J. M., Pellizzato, F., Tarazona, J., Terron, A., & Van der Linden, S. (2018). Guidance for the identification of endocrine disruptors in the context of Regulations (EU) No 528/2012 and (EC) No 1107/2009. EFSA Journal, 16(6). https://doi.org/10.2903/j.efsa.2018.5311
Ascoli, M. (1981). Characterization of Several Clonal Lines of Cultured Ley dig Tumor Cells: Gonadotropin Receptors and Steroidogenic Responses*. Endocrinology, 108(1), 88–95. https://doi.org/10.1210/endo-108-1-88
Batth, R., Nicolle, C., Cuciurean, I. S., & Simonsen, H. T. (2020). Biosynthesis and Industrial Production of Androsteroids. Plants, 9(9), 1144. https://doi.org/10.3390/plants9091144
Bremer, A. A., & Miller, W. L. (2014). Regulation of Steroidogenesis. In Cellular Endocrinology in Health and Disease (pp. 207–227). Elsevier. https://doi.org/10.1016/B978-0-12-408134-5.00013-5
Brinton, R. D., Thompson, R. F., Foy, M. R., Baudry, M., Wang, J., Finch, C. E., Morgan, T. E., Pike, C. J., Mack, W. J., Stanczyk, F. Z., & Nilsen, J. (2008). Progesterone receptors: Form and function in brain. Frontiers in Neuroendocrinology, 29(2), 313–339. https://doi.org/10.1016/j.yfrne.2008.02.001
Evangelista, S., Vazakidou, P., Koekkoek, J., Heinzelmann, M. T., Lichtensteiger, W., Schlumpf, M., Tresguerres, J. A. F., Linillos-Pradillo, B., van Duursen, M. B. M., Lamoree, M. H., & Leonards, P. E. G. (2024). High throughput LC-MS/MS method for steroid hormone analysis in rat liver and plasma – unraveling methodological challenges. Talanta, 266, 124981. https://doi.org/10.1016/j.talanta.2023.124981
Haggard, D. E., Karmaus, A. L., Martin, M. T., Judson, R. S., Setzer, R. W., & Paul Friedman, K. (2018). High-Throughput H295R Steroidogenesis Assay: Utility as an Alternative and a Statistical Approach to Characterize Effects on Steroidogenesis. Toxicological Sciences, 162(2), 509–534. https://doi.org/10.1093/toxsci/kfx274
Havelock, J. C., Rainey, W. E., & Carr, B. R. (2004). Ovarian granulosa cell lines. Molecular and Cellular Endocrinology, 228(1–2), 67–78. https://doi.org/10.1016/j.mce.2004.04.018
Karmaus, A. L., Toole, C. M., Filer, D. L., Lewis, K. C., & Martin, M. T. (2016). High-Throughput Screening of Chemical Effects on Steroidogenesis Using H295R Human Adrenocortical Carcinoma Cells. Toxicological Sciences, 150(2), 323–332. https://doi.org/10.1093/toxsci/kfw002
Miller, W. L., & Auchus, R. J. (2011). The Molecular Biology, Biochemistry, and Physiology of Human Steroidogenesis and Its Disorders. Endocrine Reviews, 32(1), 81–151. https://doi.org/10.1210/er.2010-0013
S, C.-P., T, L., P, L., C, D.-L., A, D., PA, F., & S, M.-G. (2021). Six Decades of Research on Human Fetal Gonadal Steroids. International Journal of Molecular Sciences, 22(13). https://doi.org/10.3390/ijms22136681
Stanislaus, D., Andersson, H., Chapin, R., Creasy, D., Ferguson, D., Gilbert, M., Rosol, T. J., Boyce, R. W., & Wood, C. E. (2012). Society of Toxicologic Pathology Position Paper: Review Series: Assessment of Circulating Hormones in Nonclinical Toxicity Studies: General Concepts and Considerations. Toxicologic Pathology, 40(6), 943–950. https://doi.org/10.1177/0192623312444622
Taraborrelli, S. (2015). Physiology, production and action of progesterone. Acta Obstetricia et Gynecologica Scandinavica, 94, 8–16. https://doi.org/10.1111/aogs.12771
Westphal, U. (1986). Steroid-Protein Interactions II (Vol. 27). Springer Berlin Heidelberg. https://doi.org/10.1007/978-3-642-82486-9
Wetendorf, M., & DeMayo, F. J. (2014). Progesterone receptor signaling in the initiation of pregnancy and preservation of a healthy uterus. The International Journal of Developmental Biology, 58(2-3–4), 95–106. https://doi.org/10.1387/ijdb.140069mw
WL, M. (2017). Steroidogenesis: Unanswered Questions. Trends in Endocrinology and Metabolism: TEM, 28(11), 771–793. https://doi.org/10.1016/j.tem.2017.09.002